# Arima syndrome
Organism: Homo sapiens
Source: DisGeNet, disease

Members (7):
CC2D2A, CEP290, TMEM138, TMEM216, TMEM231, TMEM237, ZNF423